Reaction: (9Z,12Z,15Z)-octadecatrienoate (MNXM1108303) + O2 (MNXM735438) = (9S)-hydroperoxy-(10E,12Z,15Z)-octadecatrienoate (MNXM2302)
Mass and charge balanced.

The same reaction in each source database:
- KEGG: (9Z,12Z,15Z)-Octadecatrienoic acid + Oxygen <=> 9(S)-HPOT
- MetaCyc: alpha-linolenate + dioxygen => 9(S)-HpOTre
- Rhea: (9Z,12Z,15Z)-octadecatrienoate + O2 = (9S)-hydroperoxy-(10E,12Z,15Z)-octadecatrienoate
- ModelSEED: O2 + Linolenate = 9(S)-HPOT

Names: R07864; linolenate 9S-lipoxygenase; RXN-8497.d; linoleate 13S-lipoxygenase; linoleate 9S-lipoxygenase
EC numbers: 1.13.11.-; 1.13.11.12 (linoleate 13S-lipoxygenase); 1.13.11.58 (linoleate 9S-lipoxygenase)
Source identifiers: KEGG R07864, MetaCyc RXN-8497, Rhea 51248, ModelSEED rxn07654, ModelSEED rxn28401
MetaNetX MNXR111447
